ELF3 (E74-like factor 3 (ets domain transcription factor, epithelial-specific ))
Signalling relations curated in SPIKE. Organism: Homo sapiens.

Member of: ETS TFs (family)
Interacts with: KRT31 (Y2H) [PMID 17145710, 17353931]; KRT82 (Y2H) [PMID 17145710, 17353931]; PSMD6 (Y2H) [PMID 17145710, 17353931]; EHF (Y2H) [PMID 17145710, 17353931]; GANAB (Y2H) [PMID 17145710, 17353931]; PDIA2 (IP) [PMID 17353931]; AKAP9 (Y2H) [PMID 17145710, 17353931]; NLRC3 (IP) [PMID 17353931]; JAK1 (IP) [PMID 17353931]; FSCN1 (Y2H) [PMID 17145710, 17353931]; KCTD5 (Y2H) [PMID 17145710]; TARS1 (Y2H) [PMID 17145710, 17353931]; GARS1 (Y2H) [PMID 17145710]; ISG15 (Y2H) [PMID 17145710, 17353931]; EEF1D (Y2H) [PMID 17145710, 17353931]; H2BC5 (Y2H) [PMID 17145710]; TRIM13 (IP) [PMID 17353931]; EWSR1 (Y2H) [PMID 17145710, 17353931]; ETFA (Y2H) [PMID 17145710]; DDX3X (IP) [PMID 17353931]; CALR (Y2H) [PMID 17145710, 17353931]; MSN (Y2H) [PMID 17145710]; ATIC (Y2H) [PMID 17145710, 17353931]; P4HB (Y2H) [PMID 17145710, 17353931]; KRT36 (Y2H) [PMID 17145710, 17353931]
Interacts with: KRT37 (Y2H) [PMID 17145710, 17353931]; NUDC (Y2H) [PMID 17145710]; H2BC4 (IP) [PMID 17353931]; KRTAP11-1 (Y2H) [PMID 17145710, 17353931]; PRKCSH (Y2H) [PMID 17145710, 17353931]; PLA2G4A (Y2H) [PMID 17145710, 17353931]; UBE2D2 (Y2H) [PMID 19549727]; UBE2D1 (Y2H) [PMID 19549727]